Pathway figure: Discovered differentially expressed lncRNA AC010973.2 can act as a diagnostic and prognostic biomarker for colon adenocarcinoma
Paper: Discovered differentially expressed lncRNA AC010973.2 can act as a diagnostic and prognostic biomarker for colon adenocarcinoma. Xinhong Liu, et al. Transl Cancer Res. 2020 Oct;9(10):6275-6286. PMC8799118, F5
Candidate Homo sapiens genes, from OCR of the figure and alias matching: ACF, DCC, EGF, TGFA, ERG, AREG, TGFBR1, CASP3, GRB2, SMAD2, SMAD3, SMAD4, BAD, APC, CTNNB1, RHO, MTOR, BAX, CCND1, POLK

Caption: Colorectal cancer signaling pathway. Green represents a negative correlation, and red represents a positive correlation.
